triptycene
Rattus norvegicus, Comparative Toxicogenomics Database, MeSH C520712

Triptycene binds to protein:
- Ahr (PMID 3024361)
